Text mining of the figure suggests these Homo sapiens genes: DHCR7

Caption: (a) Overview of campesterol biosynthesis pathway in Y. lipolytica. Campesterol was produced via expression of DHCR7 and disruption of ERG5 based on the ergosterol synthesis pathway in Y. lipolytica. Acetyl-CoA, the precursor of campesterol, is provided either by glycolysis from hydrophilic carbon sources (i.e. glucose and glycerol), or by β-oxidization from hydrophobic materials (e.g. oil). Meanwhile, acetyl-CoA from either hydrophilic or hydrophobic substrates can also generate cellular fatty acids and subsequently triacylglycerols (TAG), consisting of the de novo and the ex novo lipid accumulation process in Y. lipolytica respectively. (b) The method for expression of DHCR7 and disruption of ERG5 at the same time. The middle section of gene ERG5 was replaced by the DHCR7 expression cassette (URA3-EXP1p-DHCR7-XPR2t) in chromosome A. (c) GC-TOF/MS profile of the wild-type Y. lipolytica. ATCC 201249 and campesterol producing strain SyBE_Yl1070030. Wild-type strain (blue) showed an ergosterol peak at 21 min, while Y. lipolytica SyBE_Yl1070028 (red) showed a campesterol peak at 21.7 min.
Paper: Engineering Yarrowia lipolytica for Campesterol Overproduction. Hao-Xing Du, et al. PLoS One. 2016;11(1):e0146773. PMC4709189, Fig 1
Pathway figure: Engineering Yarrowia lipolytica for Campesterol Overproduction
